Enzyme: (R)-3-hydroxyacid-ester dehydrogenase
EC 1.1.1.279
Class: Oxidoreductases > Acting on the CH-OH group of donors > With NAD+ or NADP+ as acceptor
Systematic name: ethyl-(R)-3-hydroxyhexanoate:NADP+ 3-oxidoreductase
Also called: 3-oxo ester (R)-reductase

[Reaction]
ethyl (R)-3-hydroxyhexanoate + NADP+ = ethyl 3-oxohexanoate + NADPH + H+

[Reactions in KEGG]
Ethyl (R)-3-hydroxyhexanoate + NADP+ <=> Ethyl 3-oxohexanoate + NADPH + H+ (R04105)

[Substrates]
ethyl (R)-3-hydroxyhexanoate; NADP+

[Products]
ethyl 3-oxohexanoate; NADPH; H+

[Comment]
Also acts on ethyl (R)-3-oxobutanoate and some other (R)-3-hydroxy acid esters. The (R)- symbol is allotted on the assumption that no substituents change the order of priority from O-3 > C-2 > C-4. A subunit of yeast fatty acid synthase EC 2.3.1.86, fatty-acyl-CoA synthase system. cf. EC 1.1.1.280, (S)-3-hydroxyacid ester dehydrogenase.

[History]
EC 1.1.1.279 created 1990 as EC 1.2.1.55, transferred 2003 to EC 1.1.1.279, modified 2018

[References]
Heidlas J et al. Purification and characterization of two oxidoreductases involved in the enantioselective reduction of 3-oxo, 4-oxo and 5-oxo esters in baker's yeast. Eur J Biochem 172:633-9 (1988) PMID:3280313
